# MalR - Bacteroidaceae

Organism: Bacteroidaceae
Source: RegPrecise 3
Regulator type: Transcription factor
Regulation mode: repressor
Genomes: Bacteroides fragilis NCTC 9343 (8 genes); Bacteroides uniformis ATCC 8492 (10 genes); Bacteroides stercoris ATCC 43183 (15 genes); Bacteroides eggerthii DSM 20697 (12 genes); Bacteroides cellulosilyticus DSM 14838 (11 genes)
Most common sites: CAATGAAAACGTTTGCATAA, TGATGCAATCGTTTGCGGAG, CTCCGCAAACGATTGCATCA, TTATGCAAACGTTTTCTGAT, TCATGCAAACGTTTGCCGAC, GTCCGCAATCGTTTGCACAA

Regulated gene orthologs, most conserved first:
- susC (TonB-dependent outer membrane transporter of maltooligosaccharides): 5 of 5 genomes (BF3146, BACUNI_01209, BACSTE_01657, BACEGG_01900, BACCELL_05446)
- malR (Predicted maltose-responsive transcriptional regulator, LacI family): 5 of 5 genomes (BF3147, BACUNI_01203, BACSTE_01650, BACEGG_01899, BACCELL_05464)
- malP (Predicted maltose transporter, GPH family): 5 of 5 genomes (BF3148, BACUNI_01202, BACSTE_01649, BACEGG_01898, BACCELL_05465)
- susB (Alpha-glucosidase SusB (EC 3.2.1.20)): 5 of 5 genomes (BF1158, BACUNI_01476, BACSTE_00969, BACEGG_01482, BACCELL_03487)
- susD (SusD, outer membrane protein): 4 of 5 genomes (BF3145, BACSTE_01658, BACEGG_01901, BACCELL_05445)
- susA (Alpha-amylase (Neopullulanase) SusA (EC 3.2.1.135)): 4 of 5 genomes (BF3134, BACUNI_01464, BACSTE_00961, BACEGG_01490)
- glgB (1,4-alpha-glucan branching enzyme (EC 2.4.1.18)): 3 of 5 genomes (BF3143, BACUNI_01214, BACCELL_05433)
- glgP (Glycogen phosphorylase (EC 2.4.1.1)): 3 of 5 genomes (BACUNI_01811, BACSTE_02867, BACEGG_02870)
- gys (Glycogen [starch] synthase, eukaryotic (EC 2.4.1.11)): 3 of 5 genomes (BACUNI_01812, BACSTE_02866, BACEGG_02869)
- SusE (Outer membrane protein SusE): 3 of 5 genomes (BACSTE_01659, BACEGG_01902, BACCELL_05444)
- bgaA (Arabinogalactan endo-1,4-beta-galactosidase): 2 of 5 genomes (BACUNI_01204, BACSTE_01653)
- BoGH2A (Beta-galactosidase (EC 3.2.1.23)): 2 of 5 genomes (BACUNI_01205, BACSTE_01654)
- susF (Outer membrane protein SusF): 2 of 5 genomes (BACSTE_01660, BACCELL_05443)
- susG (Alpha-amylase SusG (EC 3.2.1.1)): 2 of 5 genomes (BACSTE_01661, BACEGG_01903)
- dpe (4-alpha-glucanotransferase (Amylomaltase) (EC 2.4.1.25)): 2 of 5 genomes (BACSTE_03243, BACEGG_00187)
- BF3144 (hypothetical protein): 1 of 5 genomes (BF3144)
- PF02278 (Polysaccharide lyase family 8, central domain): 1 of 5 genomes (BACSTE_01652)
- COG3867 (Arabinogalactan endo-1,4-beta-galactosidase): 1 of 5 genomes (BACCELL_05442)
- PF00128 (Glycosyl hydrolase, family 13, catalytic domain): 1 of 5 genomes (BACCELL_05441)
- COG3408 (Glycogen debranching enzyme): 1 of 5 genomes (BACCELL_05432)

Biological process: Maltose utilization
Effector: Maltose
Regulator family: LacI
